A compound

Properties:
Formula: C2H6ClO3P
Exact mass: 143.9743
Mol weight: 144.49

Classification:
Pesticides > Pesticides > Plant growth regulators > Others

This compound is Ethephon.
KEGG compound C18399

Cross-references:
CAS: 16672-87-0
PubChem: 124489073
